A glycan

[Properties]
Mass: 1889.7 (Cer)
Composition: (Gal)5 (Glc)1 (GlcNAc)3 (Neu5Gc)1 (Cer)1

The glycan described above: (Gal)5 (Glc)1 (GlcNAc)3 (Neu5Gc)1 (Cer)1
KEGG glycan G02685

[Cross-references]
CCSD
GlyTouCan: G41181ZG
JCGGDB: JCGG-STR013598
